A KEGG ortholog group

## Pathways
  Oxidative phosphorylation (map00190)
  Metabolic pathways (map01100)
  Cardiac muscle contraction (map04260)
  Thermogenesis (map04714)
  Non-alcoholic fatty liver disease (map04932)
  Alzheimer disease (map05010)
  Parkinson disease (map05012)
  Amyotrophic lateral sclerosis (map05014)
  Huntington disease (map05016)
  Prion disease (map05020)
  Pathways of neurodegeneration - multiple diseases (map05022)
  Chemical carcinogenesis - reactive oxygen species (map05208)
  Diabetic cardiomyopathy (map05415)

## Modules
  Cytochrome c oxidase (M00154)

Name of this ortholog: cytochrome c oxidase subunit 5b
KEGG ortholog K02265
Symbol: COX5B

## Genes in model organisms
  Homo sapiens (human): COX5B
  Mus musculus (house mouse): Cox5b
  Drosophila melanogaster (fruit fly): COX5B, COX5BL
  Caenorhabditis elegans (nematode): cox-5B
  Saccharomyces cerevisiae (budding yeast): COX4
  Arabidopsis thaliana (thale cress): AT1G80230, AT3G15640
  Rattus norvegicus (rat): Cox5b
  Danio rerio (zebrafish): cox5bb, cox5ba, cox5b2
  Schizosaccharomyces pombe (fission yeast): cox4
  Oryza sativa japonica (Japanese rice): 4325317, 4340088

## Cross-references
  TC: 3.D.4.11 3.D.4.8

## References
  Zeviani M et al. Sequence of cDNAs encoding subunit Vb of human and bovine cytochrome c oxidase. Gene 65:1-11 (1988) PMID:2840351
